H3K56 acetylation prevents genomic instability by affecting Ctf4 function
Replisome Function During Replicative Stress Is Modulated by Histone H3 Lysine 56 Acetylation Through Ctf4. Pierre Luciano, et al. Genetics. 2015 Apr;199(4):1047-1063. PMC4391565, F10

H3K56 acetylation prevents genomic instability by affecting Ctf4 function. During S phase, in an unperturbed cell cycle (left), Asf1 functions cooperatively with Rtt109 to acetylate new histone H3 at lysine 56 (solid circles). The Rtt101–Mms1–Mms22 complex binds and ubiquitylates new H3K56ac histones (shaded circles) and promotes an efficient progression of the replication fork and nucleosome assembly by favoring H3-H4 transfer from Asf1 to other histone chaperones. At the end of S-phase, Hst3 and Hst4 deacetylases remove H3K56ac. How ubiquitylation is removed is still unknown. In response to DNA-damaging agents and in rrm3∆ cells (right), replication fork progression is affected, leading to checkpoint activation and subsequently to transcriptional repression of HST3 and HST4 and degradation of Hst3 and Hst4, allowing H3K56ac to persist. The unique chromatin environment created by H3K56ac accumulation behind the fork triggers a crucial interaction between Ctf4 and the Rtt101–Mms1–Mms22 complex through the N-terminal domain of Ctf4. This interaction modulates replisome structure by uncoupling MCM helicase and DNA polymerases and increases genome accessibility at replication defective forks, thus preserving genome integrity. It is currently unclear whether the interaction between Ctf4 and the Rtt101–Mms1–Mms22 complex is required to ubiquitylate Ctf4 itself and modulate its function or to recruit the Rtt101–Mms1–Mms22 complex to the site of DNA damage to ubiquitylate other replisome components. The function of the H3K56ac pathway is totally abolished in the absence of the N-terminal domain of Ctf4 required for its interaction with Mms22, positioning Ctf4 in the H3K56ac pathway.

Possible Homo sapiens genes, matched automatically to the figure's text: BCL10, MCM4, MCM7, MCM3, MCM2, MCM5, MCM6, POLE
